OptFlux repository model iTO977: Phenylalanine, tyrosine, and tryptophan biosynthesis (aromatic amino acids)
Organism: Saccharomyces cerevisiae S288C
46 reactions and 28 genes.

- NAD(+)_C21H27N7O14P2 + acetaldehyde_C2H4O -> NADH_C21H29N7O14P2 + acetate_C2H4O2 in the cytoplasm. Aldehyde dehydrogenase [NAD(P)+] 1 (EC 1.2.1.5), encoded by ALD3 or ALD2.
- NADP(+)_C21H28N7O17P3 + acetaldehyde_C2H4O -> acetate_C2H4O2 + NADPH_C21H30N7O17P3 in the mitochondrion. Potassium-activated aldehyde dehydrogenase, mitochondrial (EC 1.2.1.3), encoded by ALD5 or ALD4.
- NAD(+)_C21H27N7O14P2 + acetaldehyde_C2H4O -> acetate_C2H4O2 + NADH_C21H29N7O14P2 in the mitochondrion. Potassium-activated aldehyde dehydrogenase, mitochondrial (EC 1.2.1.3), encoded by ALD4.
- 3-(4-hydroxyphenyl)pyruvate_C9H8O4 + L-glutamate_C5H9NO4 <-> L-tyrosine_C9H11NO3 + 2-oxoglutarate_C5H6O5 in the peroxisome. Aspartate aminotransferase, peroxisomal, encoded by AAT2.
- indole-3-acetamide_C10H10N2O -> indole-3-acetate_C10H9NO2 + NH3_H3N in the cytoplasm. Probable amidase (EC 3.5.1.4), encoded by AMD2.
- 2-phenylacetamide_C8H9NO -> phenylacetic acid_C8H8O2 + NH3_H3N in the cytoplasm. Probable amidase (EC 3.5.1.4), encoded by AMD2.
- 2 hydrogen peroxide_H2O2 -> oxygen in the peroxisome. Peroxisomal catalase A (EC 1.11.1.6), encoded by CTA1.
- acetyl-CoA_C23H38N7O17P3S + spermidine_C7H19N3 -> coenzyme A_C21H36N7O16P3S + N1-acetylspermidine_C9H21N3O in the cytoplasm. Diamine transaminase (EC 2.6.1.29), no gene assigned.
- N1-acetylspermidine_C9H21N3O + oxygen -> N-acetylputrescine_C6H14N2O + hydrogen peroxide_H2O2 + 3-aminopropanal_C3H7NO in the cytoplasm. Polyamine oxidase (EC 1.5.3.11), no gene assigned.
- N-acetylputrescine_C6H14N2O + oxygen -> 4-aminobutanal_C4H9NO + hydrogen peroxide_H2O2 + 3-aminopropanal_C3H7NO in the cytoplasm. Polyamine oxidase (EC 1.5.3.11), no gene assigned. Closed in the default model.
- 2 hydrogen peroxide_H2O2 -> oxygen in the cytoplasm. Catalase T (EC 1.11.1.6), encoded by CTT1.
- phosphoenolpyruvate_C3H5O6P + D-erythrose 4-phosphate_C4H9O7P -> 2-dehydro-3-deoxy-D-arabino-heptonate 7-phosphate_C7H13O10P + phosphate_H3O4P in the cytoplasm. Phospho-2-keto-3-deoxyheptonate aldolase (EC 2.5.1.54), encoded by ARO4 or ARO3.
- 2-dehydro-3-deoxy-D-arabino-heptonate 7-phosphate_C7H13O10P -> phosphate_H3O4P + 3-dehydroquinate_C7H10O6 in the cytoplasm. 3-dehydroquinate synthase (EC 4.2.3.4), encoded by ARO1.
- 3-dehydroquinate_C7H10O6 -> 3-dehydroshikimate_C7H8O5 in the cytoplasm. 3-dehydroquinate dehydratase (EC 4.2.1.10), encoded by ARO1.
- 3-dehydroshikimate_C7H8O5 + NADPH_C21H30N7O17P3 -> NADP(+)_C21H28N7O17P3 + shikimate_C7H10O5 in the cytoplasm. Shikimate dehydrogenase (EC 1.1.1.25), encoded by ARO1.
- NADP(+)_C21H28N7O17P3 + acetaldehyde_C2H4O -> acetate_C2H4O2 + NADPH_C21H30N7O17P3 in the cytoplasm. Magnesium-activated aldehyde dehydrogenase, cytosolic (EC 1.2.1.3), encoded by ALD6.
- L-kynurenine_C10H12N2O3 + oxygen + NADPH_C21H30N7O17P3 -> 3-hydroxykynurenine_C10H12N2O4 + NADP(+)_C21H28N7O17P3 in the cytoplasm. Kynurenine 3-monooxygenase (EC 1.14.13.9), encoded by BNA4.
- 3-hydroxykynurenine_C10H12N2O4 -> L-alanine_C3H7NO2 + 3-hydroxyanthranilate_C7H7NO3 in the cytoplasm. Kynureninase (EC 3.7.1.3), encoded by BNA5.
- 3-hydroxyanthranilate_C7H7NO3 + oxygen -> 2-amino-3-carboxymuconate semialdehyde_C7H7NO5 in the cytoplasm. 3-hydroxyanthranilate 3,4-dioxygenase (EC 1.13.11.6), encoded by BNA1.
- 2-amino-3-carboxymuconate semialdehyde_C7H7NO5 -> 2-aminomuconic 6-semialdehyde_C6H7NO3 + CO2_CO2 in the cytoplasm. Picolinic acid decarboxylase (EC 4.1.1.45), no gene assigned.
- 2-aminomuconic 6-semialdehyde_C6H7NO3 + NAD(+)_C21H27N7O14P2 -> 2-aminomuconate_C6H7NO4 + NADH_C21H29N7O14P2 in the cytoplasm. Hypothetical enzyme (EC 1.2.1.32), no gene assigned.
- 2-aminomuconate_C6H7NO4 + NADPH_C21H30N7O17P3 -> NADP(+)_C21H28N7O17P3 + 2-oxoadipate_C6H8O5 + NH3_H3N in the cytoplasm. Hypothetical enzyme (EC 1.5.1.-), no gene assigned.
- prephenate_C10H10O6 + NADP(+)_C21H28N7O17P3 -> CO2_CO2 + NADPH_C21H30N7O17P3 + 3-(4-hydroxyphenyl)pyruvate_C9H8O4 in the cytoplasm. Prephenate dehydrogenase [NADP+] (EC 1.3.1.13), encoded by TYR1.
- oxygen + 3-(4-hydroxyphenyl)pyruvate_C9H8O4 -> CO2_CO2 + homogentisate_C8H8O4 in the cytoplasm. 4-hydroxyphenylpyruvate dioxygenase (EC 1.3.11.27), no gene assigned.
- homogentisate_C8H8O4 + oxygen -> 4-maleylacetoacetate_C8H8O6 in the cytoplasm. Homogentisate 1,2-dioxygenase (EC 1.13.11.5), no gene assigned.
- 4-maleylacetoacetate_C8H8O6 -> 4-fumarylacetoacetate_C8H8O6 in the cytoplasm. Maleyl-acetoacetate isomerase (EC 5.2.1.2), no gene assigned.
- 4-fumarylacetoacetate_C8H8O6 -> acetoacetate_C4H6O3 + fumarate_C4H4O4 in the cytoplasm. Fumarylacetoacetase (EC 3.7.1.2), no gene assigned.
- L-glutamate_C5H9NO4 + 3-(4-hydroxyphenyl)pyruvate_C9H8O4 <-> 2-oxoglutarate_C5H6O5 + L-tyrosine_C9H11NO3 in the cytoplasm. Aspartate aminotransferase, mitochondrial (EC 2.6.1.1), encoded by AAT1 or AAT2.
- phenylpyruvate_C9H8O3 + L-glutamate_C5H9NO4 <-> 2-oxoglutarate_C5H6O5 + L-phenylalanine_C9H11NO2 in the cytoplasm. Aromatic amino acid aminotransferase 2 (EC 2.6.1.-), encoded by ARO9.
- L-glutamate_C5H9NO4 + 3-(4-hydroxyphenyl)pyruvate_C9H8O4 -> 2-oxoglutarate_C5H6O5 + L-tyrosine_C9H11NO3 in the cytoplasm. Aromatic amino acid aminotransferase 1 (EC 2.6.1.-), encoded by ARO8 or ARO9.
- shikimate_C7H10O5 + ATP_C10H16N5O13P3 -> shikimate 3-phosphate_C7H11O8P + ADP_C10H15N5O10P2 in the cytoplasm. Shikimate kinase (EC 2.7.1.71), encoded by ARO1.
- phosphoenolpyruvate_C3H5O6P + shikimate 3-phosphate_C7H11O8P -> phosphate_H3O4P + 5-O-(1-carboxyvinyl)-3-phosphoshikimate_C10H13O10P in the cytoplasm. 3-phosphoshikimate 1-carboxyvinyltransferase (EC 2.5.1.19), encoded by ARO1.
- 5-O-(1-carboxyvinyl)-3-phosphoshikimate_C10H13O10P -> chorismate_C10H10O6 + phosphate_H3O4P in the cytoplasm. Chorismate synthase (EC 4.2.3.5), encoded by ARO2.
- chorismate_C10H10O6 + L-glutamine_C5H10N2O3 -> pyruvate_C3H4O3 + L-glutamate_C5H9NO4 + anthranilate_C7H7NO2 in the cytoplasm. Anthranilate synthase component 1 (EC 4.1.3.27), encoded by TRP2 or TRP3.
- anthranilate_C7H7NO2 + 5-phospho-alpha-D-ribose 1-diphosphate_C5H13O14P3 -> N-(5-phospho-D-ribosyl)anthranilate_C12H16NO9P + diphosphate_H4O7P2 in the cytoplasm. Anthranilate phosphoribosyltransferase (EC 2.4.2.18), encoded by TRP4.
- N-(5-phospho-D-ribosyl)anthranilate_C12H16NO9P -> 1-(2-carboxyphenylamino)-1-deoxy-D-ribulose 5-phosphate_C12H16NO9P in the cytoplasm. N-(5'-phosphoribosyl)anthranilate isomerase (EC 5.3.1.24), encoded by TRP1.
- 1-(2-carboxyphenylamino)-1-deoxy-D-ribulose 5-phosphate_C12H16NO9P -> 1-(indol-3-yl)glycerol 3-phosphate_C11H14NO6P + CO2_CO2 in the cytoplasm. Indole-3-glycerol phosphate synthase (EC 4.1.1.48), encoded by TRP3.
- 1-(indol-3-yl)glycerol 3-phosphate_C11H14NO6P + L-serine_C3H7NO3 -> L-tryptophan_C11H12N2O2 + D-glyceraldehyde 3-phosphate_C3H7O6P in the cytoplasm. Tryptophan synthase (EC 4.2.1.20), encoded by TRP5.
- L-tryptophan_C11H12N2O2 + oxygen -> L-formylkynurenine_C11H12N2O4 in the cytoplasm. Indoleamine 2,3-dioxygenase family protein (EC 1.13.11.-), encoded by BNA2.
- L-formylkynurenine_C11H12N2O4 -> formate_CH2O2 + L-kynurenine_C10H12N2O3 in the cytoplasm. Kynurenine formamidase (EC 3.5.1.9), no gene assigned.
- L-kynurenine_C10H12N2O3 -> anthranilate_C7H7NO2 + L-alanine_C3H7NO2 in the cytoplasm. Kynureninase (EC 3.7.1.3), encoded by BNA5.
- chorismate_C10H10O6 -> prephenate_C10H10O6 in the cytoplasm. Chorismate mutase (EC 5.4.99.5), encoded by ARO7.
- prephenate_C10H10O6 -> phenylpyruvate_C9H8O3 + CO2_CO2 in the cytoplasm. Prephenate dehydratase (EC 4.2.1.51), encoded by PHA2.
- NAD(+)_C21H27N7O14P2 + prephenate_C10H10O6 -> NADH_C21H29N7O14P2 + CO2_CO2 + 3-(4-hydroxyphenyl)pyruvate_C9H8O4 in the cytoplasm. Prephanate dehydrogenase (EC 1.3.1.12), no gene assigned.
- spermine_C10H26N4 + acetyl-CoA_C23H38N7O17P3S -> coenzyme A_C21H36N7O16P3S + N1-acetylspermine_C12H28N4O in the cytoplasm. Diamine transaminase (EC 2.6.1.29), no gene assigned.
- N1-acetylspermine_C12H28N4O + oxygen -> hydrogen peroxide_H2O2 + N1-acetylspermidine_C9H21N3O + 3-aminopropanal_C3H7NO in the cytoplasm. Polyamine oxidase (EC 1.5.3.11), no gene assigned.

Genes: TRP5, TRP4, TRP1, PHA2, ALD3, ALD2, ALD6, ALD5, ALD4, BNA5, BNA4, AAT2, ARO9, TRP2, TRP3, AMD2, TYR1, AAT1, CTA1, ARO7, ARO8, ARO2, ARO4, ARO3, ARO1, BNA2, CTT1, BNA1